Reactions recorded in HMDB (Homo sapiens)

6,8-bis[2-(3,4-dihydroxyphenyl)-3,7-dihydroxy-3,4-dihydro-2H-1-benzopyran-4-yl]-2-(3-hydroxyphenyl)-3,4-dihydro-2H-1-benzopyran-3,5,7-triol = 8-[3,7-dihydroxy-2-(4-hydroxy-3-methoxyphenyl)-3,4-dihydro-2H-1-benzopyran-4-yl]-6-[2-(3,4-dihydroxyphenyl)-3,7-dihydroxy-3,4-dihydro-2H-1-benzopyran-4-yl]-2-(3-hydroxyphenyl)-3,4-dihydro-2H-1-benzopyran-3,5,7-triol
6,8-bis[2-(3,4-dihydroxyphenyl)-3,7-dihydroxy-3,4-dihydro-2H-1-benzopyran-4-yl]-2-(3-hydroxyphenyl)-3,4-dihydro-2H-1-benzopyran-3,5,7-triol = 6-[3,7-dihydroxy-2-(4-hydroxy-3-methoxyphenyl)-3,4-dihydro-2H-1-benzopyran-4-yl]-8-[2-(3,4-dihydroxyphenyl)-3,7-dihydroxy-3,4-dihydro-2H-1-benzopyran-4-yl]-2-(3-hydroxyphenyl)-3,4-dihydro-2H-1-benzopyran-3,5,7-triol
8-[3,7-dihydroxy-2-(3-hydroxyphenyl)-3,4-dihydro-2H-1-benzopyran-4-yl]-2-(3,4-dihydroxyphenyl)-6-[2-(3,4-dihydroxyphenyl)-3,7-dihydroxy-3,4-dihydro-2H-1-benzopyran-4-yl]-3,4-dihydro-2H-1-benzopyran-3,5,7-triol = 6-(3-{4-[2-(3,4-dihydroxyphenyl)-6-[2-(3,4-dihydroxyphenyl)-3,7-dihydroxy-3,4-dihydro-2H-1-benzopyran-4-yl]-3,5,7-trihydroxy-3,4-dihydro-2H-1-benzopyran-8-yl]-3,7-dihydroxy-3,4-dihydro-2H-1-benzopyran-2-yl}phenoxy)-3,4,5-trihydroxyoxane-2-carboxylic acid
8-[3,7-dihydroxy-2-(3-hydroxyphenyl)-3,4-dihydro-2H-1-benzopyran-4-yl]-2-(3,4-dihydroxyphenyl)-6-[2-(3,4-dihydroxyphenyl)-3,7-dihydroxy-3,4-dihydro-2H-1-benzopyran-4-yl]-3,4-dihydro-2H-1-benzopyran-3,5,7-triol = (5-{8-[3,7-dihydroxy-2-(3-hydroxyphenyl)-3,4-dihydro-2H-1-benzopyran-4-yl]-6-[2-(3,4-dihydroxyphenyl)-3,7-dihydroxy-3,4-dihydro-2H-1-benzopyran-4-yl]-3,5,7-trihydroxy-3,4-dihydro-2H-1-benzopyran-2-yl}-2-hydroxyphenyl)oxidanesulfonic acid
8-[3,7-dihydroxy-2-(3-hydroxyphenyl)-3,4-dihydro-2H-1-benzopyran-4-yl]-2-(3,4-dihydroxyphenyl)-6-[2-(3,4-dihydroxyphenyl)-3,7-dihydroxy-3,4-dihydro-2H-1-benzopyran-4-yl]-3,4-dihydro-2H-1-benzopyran-3,5,7-triol = (3-{4-[2-(3,4-dihydroxyphenyl)-6-[2-(3,4-dihydroxyphenyl)-3,7-dihydroxy-3,4-dihydro-2H-1-benzopyran-4-yl]-3,5,7-trihydroxy-3,4-dihydro-2H-1-benzopyran-8-yl]-3,7-dihydroxy-3,4-dihydro-2H-1-benzopyran-2-yl}phenyl)oxidanesulfonic acid
8-[3,7-dihydroxy-2-(3-hydroxyphenyl)-3,4-dihydro-2H-1-benzopyran-4-yl]-2-(3,4-dihydroxyphenyl)-6-[2-(3,4-dihydroxyphenyl)-3,7-dihydroxy-3,4-dihydro-2H-1-benzopyran-4-yl]-3,4-dihydro-2H-1-benzopyran-3,5,7-triol = [5-(4-{8-[3,7-dihydroxy-2-(3-hydroxyphenyl)-3,4-dihydro-2H-1-benzopyran-4-yl]-2-(3,4-dihydroxyphenyl)-3,5,7-trihydroxy-3,4-dihydro-2H-1-benzopyran-6-yl}-3,7-dihydroxy-3,4-dihydro-2H-1-benzopyran-2-yl)-2-hydroxyphenyl]oxidanesulfonic acid
8-[3,7-dihydroxy-2-(3-hydroxyphenyl)-3,4-dihydro-2H-1-benzopyran-4-yl]-2-(3,4-dihydroxyphenyl)-6-[2-(3,4-dihydroxyphenyl)-3,7-dihydroxy-3,4-dihydro-2H-1-benzopyran-4-yl]-3,4-dihydro-2H-1-benzopyran-3,5,7-triol = {4-[2-(3,4-dihydroxyphenyl)-6-[2-(3,4-dihydroxyphenyl)-3,7-dihydroxy-3,4-dihydro-2H-1-benzopyran-4-yl]-3,5,7-trihydroxy-3,4-dihydro-2H-1-benzopyran-8-yl]-7-hydroxy-2-(3-hydroxyphenyl)-3,4-dihydro-2H-1-benzopyran-3-yl}oxidanesulfonic acid
8-[3,7-dihydroxy-2-(3-hydroxyphenyl)-3,4-dihydro-2H-1-benzopyran-4-yl]-2-(3,4-dihydroxyphenyl)-6-[2-(3,4-dihydroxyphenyl)-3,7-dihydroxy-3,4-dihydro-2H-1-benzopyran-4-yl]-3,4-dihydro-2H-1-benzopyran-3,5,7-triol = (4-{8-[3,7-dihydroxy-2-(3-hydroxyphenyl)-3,4-dihydro-2H-1-benzopyran-4-yl]-2-(3,4-dihydroxyphenyl)-3,5,7-trihydroxy-3,4-dihydro-2H-1-benzopyran-6-yl}-2-(3,4-dihydroxyphenyl)-7-hydroxy-3,4-dihydro-2H-1-benzopyran-3-yl)oxidanesulfonic acid
8-[3,7-dihydroxy-2-(3-hydroxyphenyl)-3,4-dihydro-2H-1-benzopyran-4-yl]-2-(3,4-dihydroxyphenyl)-6-[2-(3,4-dihydroxyphenyl)-3,7-dihydroxy-3,4-dihydro-2H-1-benzopyran-4-yl]-3,4-dihydro-2H-1-benzopyran-3,5,7-triol = 8-[3,7-dihydroxy-2-(3-hydroxyphenyl)-3,4-dihydro-2H-1-benzopyran-4-yl]-6-[2-(3,4-dihydroxyphenyl)-3,7-dihydroxy-3,4-dihydro-2H-1-benzopyran-4-yl]-2-(4-hydroxy-3-methoxyphenyl)-3,4-dihydro-2H-1-benzopyran-3,5,7-triol
8-[3,7-dihydroxy-2-(3-hydroxyphenyl)-3,4-dihydro-2H-1-benzopyran-4-yl]-2-(3,4-dihydroxyphenyl)-6-[2-(3,4-dihydroxyphenyl)-3,7-dihydroxy-3,4-dihydro-2H-1-benzopyran-4-yl]-3,4-dihydro-2H-1-benzopyran-3,5,7-triol = 8-[3,7-dihydroxy-2-(3-hydroxyphenyl)-3,4-dihydro-2H-1-benzopyran-4-yl]-6-[3,7-dihydroxy-2-(4-hydroxy-3-methoxyphenyl)-3,4-dihydro-2H-1-benzopyran-4-yl]-2-(3,4-dihydroxyphenyl)-3,4-dihydro-2H-1-benzopyran-3,5,7-triol
6-[3,7-dihydroxy-2-(3-hydroxyphenyl)-3,4-dihydro-2H-1-benzopyran-4-yl]-2-(3,4-dihydroxyphenyl)-8-[2-(3,4-dihydroxyphenyl)-3,7-dihydroxy-3,4-dihydro-2H-1-benzopyran-4-yl]-3,4-dihydro-2H-1-benzopyran-3,5,7-triol = 6-(3-{4-[2-(3,4-dihydroxyphenyl)-8-[2-(3,4-dihydroxyphenyl)-3,7-dihydroxy-3,4-dihydro-2H-1-benzopyran-4-yl]-3,5,7-trihydroxy-3,4-dihydro-2H-1-benzopyran-6-yl]-3,7-dihydroxy-3,4-dihydro-2H-1-benzopyran-2-yl}phenoxy)-3,4,5-trihydroxyoxane-2-carboxylic acid
6-[3,7-dihydroxy-2-(3-hydroxyphenyl)-3,4-dihydro-2H-1-benzopyran-4-yl]-2-(3,4-dihydroxyphenyl)-8-[2-(3,4-dihydroxyphenyl)-3,7-dihydroxy-3,4-dihydro-2H-1-benzopyran-4-yl]-3,4-dihydro-2H-1-benzopyran-3,5,7-triol = (5-{6-[3,7-dihydroxy-2-(3-hydroxyphenyl)-3,4-dihydro-2H-1-benzopyran-4-yl]-8-[2-(3,4-dihydroxyphenyl)-3,7-dihydroxy-3,4-dihydro-2H-1-benzopyran-4-yl]-3,5,7-trihydroxy-3,4-dihydro-2H-1-benzopyran-2-yl}-2-hydroxyphenyl)oxidanesulfonic acid
6-[3,7-dihydroxy-2-(3-hydroxyphenyl)-3,4-dihydro-2H-1-benzopyran-4-yl]-2-(3,4-dihydroxyphenyl)-8-[2-(3,4-dihydroxyphenyl)-3,7-dihydroxy-3,4-dihydro-2H-1-benzopyran-4-yl]-3,4-dihydro-2H-1-benzopyran-3,5,7-triol = [5-(4-{6-[3,7-dihydroxy-2-(3-hydroxyphenyl)-3,4-dihydro-2H-1-benzopyran-4-yl]-2-(3,4-dihydroxyphenyl)-3,5,7-trihydroxy-3,4-dihydro-2H-1-benzopyran-8-yl}-3,7-dihydroxy-3,4-dihydro-2H-1-benzopyran-2-yl)-2-hydroxyphenyl]oxidanesulfonic acid
6-[3,7-dihydroxy-2-(3-hydroxyphenyl)-3,4-dihydro-2H-1-benzopyran-4-yl]-2-(3,4-dihydroxyphenyl)-8-[2-(3,4-dihydroxyphenyl)-3,7-dihydroxy-3,4-dihydro-2H-1-benzopyran-4-yl]-3,4-dihydro-2H-1-benzopyran-3,5,7-triol = (3-{4-[2-(3,4-dihydroxyphenyl)-8-[2-(3,4-dihydroxyphenyl)-3,7-dihydroxy-3,4-dihydro-2H-1-benzopyran-4-yl]-3,5,7-trihydroxy-3,4-dihydro-2H-1-benzopyran-6-yl]-3,7-dihydroxy-3,4-dihydro-2H-1-benzopyran-2-yl}phenyl)oxidanesulfonic acid
6-[3,7-dihydroxy-2-(3-hydroxyphenyl)-3,4-dihydro-2H-1-benzopyran-4-yl]-2-(3,4-dihydroxyphenyl)-8-[2-(3,4-dihydroxyphenyl)-3,7-dihydroxy-3,4-dihydro-2H-1-benzopyran-4-yl]-3,4-dihydro-2H-1-benzopyran-3,5,7-triol = (4-{6-[3,7-dihydroxy-2-(3-hydroxyphenyl)-3,4-dihydro-2H-1-benzopyran-4-yl]-2-(3,4-dihydroxyphenyl)-3,5,7-trihydroxy-3,4-dihydro-2H-1-benzopyran-8-yl}-2-(3,4-dihydroxyphenyl)-7-hydroxy-3,4-dihydro-2H-1-benzopyran-3-yl)oxidanesulfonic acid
6-[3,7-dihydroxy-2-(3-hydroxyphenyl)-3,4-dihydro-2H-1-benzopyran-4-yl]-2-(3,4-dihydroxyphenyl)-8-[2-(3,4-dihydroxyphenyl)-3,7-dihydroxy-3,4-dihydro-2H-1-benzopyran-4-yl]-3,4-dihydro-2H-1-benzopyran-3,5,7-triol = {4-[2-(3,4-dihydroxyphenyl)-8-[2-(3,4-dihydroxyphenyl)-3,7-dihydroxy-3,4-dihydro-2H-1-benzopyran-4-yl]-3,5,7-trihydroxy-3,4-dihydro-2H-1-benzopyran-6-yl]-7-hydroxy-2-(3-hydroxyphenyl)-3,4-dihydro-2H-1-benzopyran-3-yl}oxidanesulfonic acid
6-[3,7-dihydroxy-2-(3-hydroxyphenyl)-3,4-dihydro-2H-1-benzopyran-4-yl]-2-(3,4-dihydroxyphenyl)-8-[2-(3,4-dihydroxyphenyl)-3,7-dihydroxy-3,4-dihydro-2H-1-benzopyran-4-yl]-3,4-dihydro-2H-1-benzopyran-3,5,7-triol = 6-[3,7-dihydroxy-2-(3-hydroxyphenyl)-3,4-dihydro-2H-1-benzopyran-4-yl]-8-[2-(3,4-dihydroxyphenyl)-3,7-dihydroxy-3,4-dihydro-2H-1-benzopyran-4-yl]-2-(4-hydroxy-3-methoxyphenyl)-3,4-dihydro-2H-1-benzopyran-3,5,7-triol
6-[3,7-dihydroxy-2-(3-hydroxyphenyl)-3,4-dihydro-2H-1-benzopyran-4-yl]-2-(3,4-dihydroxyphenyl)-8-[2-(3,4-dihydroxyphenyl)-3,7-dihydroxy-3,4-dihydro-2H-1-benzopyran-4-yl]-3,4-dihydro-2H-1-benzopyran-3,5,7-triol = 6-[3,7-dihydroxy-2-(3-hydroxyphenyl)-3,4-dihydro-2H-1-benzopyran-4-yl]-8-[3,7-dihydroxy-2-(4-hydroxy-3-methoxyphenyl)-3,4-dihydro-2H-1-benzopyran-4-yl]-2-(3,4-dihydroxyphenyl)-3,4-dihydro-2H-1-benzopyran-3,5,7-triol
8-[3,7-dihydroxy-2-(3-hydroxyphenyl)-3,4-dihydro-2H-1-benzopyran-4-yl]-6-[2-(3,4-dihydroxyphenyl)-3,7-dihydroxy-3,4-dihydro-2H-1-benzopyran-4-yl]-2-(3-hydroxyphenyl)-3,4-dihydro-2H-1-benzopyran-3,5,7-triol = 6-(3-{8-[3,7-dihydroxy-2-(3-hydroxyphenyl)-3,4-dihydro-2H-1-benzopyran-4-yl]-6-[2-(3,4-dihydroxyphenyl)-3,7-dihydroxy-3,4-dihydro-2H-1-benzopyran-4-yl]-3,5,7-trihydroxy-3,4-dihydro-2H-1-benzopyran-2-yl}phenoxy)-3,4,5-trihydroxyoxane-2-carboxylic acid
8-[3,7-dihydroxy-2-(3-hydroxyphenyl)-3,4-dihydro-2H-1-benzopyran-4-yl]-6-[2-(3,4-dihydroxyphenyl)-3,7-dihydroxy-3,4-dihydro-2H-1-benzopyran-4-yl]-2-(3-hydroxyphenyl)-3,4-dihydro-2H-1-benzopyran-3,5,7-triol = 6-[3-(4-{6-[2-(3,4-dihydroxyphenyl)-3,7-dihydroxy-3,4-dihydro-2H-1-benzopyran-4-yl]-3,5,7-trihydroxy-2-(3-hydroxyphenyl)-3,4-dihydro-2H-1-benzopyran-8-yl}-3,7-dihydroxy-3,4-dihydro-2H-1-benzopyran-2-yl)phenoxy]-3,4,5-trihydroxyoxane-2-carboxylic acid
8-[3,7-dihydroxy-2-(3-hydroxyphenyl)-3,4-dihydro-2H-1-benzopyran-4-yl]-6-[2-(3,4-dihydroxyphenyl)-3,7-dihydroxy-3,4-dihydro-2H-1-benzopyran-4-yl]-2-(3-hydroxyphenyl)-3,4-dihydro-2H-1-benzopyran-3,5,7-triol = (3-{8-[3,7-dihydroxy-2-(3-hydroxyphenyl)-3,4-dihydro-2H-1-benzopyran-4-yl]-6-[2-(3,4-dihydroxyphenyl)-3,7-dihydroxy-3,4-dihydro-2H-1-benzopyran-4-yl]-3,5,7-trihydroxy-3,4-dihydro-2H-1-benzopyran-2-yl}phenyl)oxidanesulfonic acid
8-[3,7-dihydroxy-2-(3-hydroxyphenyl)-3,4-dihydro-2H-1-benzopyran-4-yl]-6-[2-(3,4-dihydroxyphenyl)-3,7-dihydroxy-3,4-dihydro-2H-1-benzopyran-4-yl]-2-(3-hydroxyphenyl)-3,4-dihydro-2H-1-benzopyran-3,5,7-triol = [3-(4-{6-[2-(3,4-dihydroxyphenyl)-3,7-dihydroxy-3,4-dihydro-2H-1-benzopyran-4-yl]-3,5,7-trihydroxy-2-(3-hydroxyphenyl)-3,4-dihydro-2H-1-benzopyran-8-yl}-3,7-dihydroxy-3,4-dihydro-2H-1-benzopyran-2-yl)phenyl]oxidanesulfonic acid
8-[3,7-dihydroxy-2-(3-hydroxyphenyl)-3,4-dihydro-2H-1-benzopyran-4-yl]-6-[2-(3,4-dihydroxyphenyl)-3,7-dihydroxy-3,4-dihydro-2H-1-benzopyran-4-yl]-2-(3-hydroxyphenyl)-3,4-dihydro-2H-1-benzopyran-3,5,7-triol = [5-(4-{8-[3,7-dihydroxy-2-(3-hydroxyphenyl)-3,4-dihydro-2H-1-benzopyran-4-yl]-3,5,7-trihydroxy-2-(3-hydroxyphenyl)-3,4-dihydro-2H-1-benzopyran-6-yl}-3,7-dihydroxy-3,4-dihydro-2H-1-benzopyran-2-yl)-2-hydroxyphenyl]oxidanesulfonic acid
8-[3,7-dihydroxy-2-(3-hydroxyphenyl)-3,4-dihydro-2H-1-benzopyran-4-yl]-6-[2-(3,4-dihydroxyphenyl)-3,7-dihydroxy-3,4-dihydro-2H-1-benzopyran-4-yl]-2-(3-hydroxyphenyl)-3,4-dihydro-2H-1-benzopyran-3,5,7-triol = (4-{6-[2-(3,4-dihydroxyphenyl)-3,7-dihydroxy-3,4-dihydro-2H-1-benzopyran-4-yl]-3,5,7-trihydroxy-2-(3-hydroxyphenyl)-3,4-dihydro-2H-1-benzopyran-8-yl}-7-hydroxy-2-(3-hydroxyphenyl)-3,4-dihydro-2H-1-benzopyran-3-yl)oxidanesulfonic acid
8-[3,7-dihydroxy-2-(3-hydroxyphenyl)-3,4-dihydro-2H-1-benzopyran-4-yl]-6-[2-(3,4-dihydroxyphenyl)-3,7-dihydroxy-3,4-dihydro-2H-1-benzopyran-4-yl]-2-(3-hydroxyphenyl)-3,4-dihydro-2H-1-benzopyran-3,5,7-triol = (4-{8-[3,7-dihydroxy-2-(3-hydroxyphenyl)-3,4-dihydro-2H-1-benzopyran-4-yl]-3,5,7-trihydroxy-2-(3-hydroxyphenyl)-3,4-dihydro-2H-1-benzopyran-6-yl}-2-(3,4-dihydroxyphenyl)-7-hydroxy-3,4-dihydro-2H-1-benzopyran-3-yl)oxidanesulfonic acid
8-[3,7-dihydroxy-2-(3-hydroxyphenyl)-3,4-dihydro-2H-1-benzopyran-4-yl]-6-[2-(3,4-dihydroxyphenyl)-3,7-dihydroxy-3,4-dihydro-2H-1-benzopyran-4-yl]-2-(3-hydroxyphenyl)-3,4-dihydro-2H-1-benzopyran-3,5,7-triol = 8-[3,7-dihydroxy-2-(3-hydroxyphenyl)-3,4-dihydro-2H-1-benzopyran-4-yl]-6-[3,7-dihydroxy-2-(4-hydroxy-3-methoxyphenyl)-3,4-dihydro-2H-1-benzopyran-4-yl]-2-(3-hydroxyphenyl)-3,4-dihydro-2H-1-benzopyran-3,5,7-triol
6-[3,7-dihydroxy-2-(3-hydroxyphenyl)-3,4-dihydro-2H-1-benzopyran-4-yl]-8-[2-(3,4-dihydroxyphenyl)-3,7-dihydroxy-3,4-dihydro-2H-1-benzopyran-4-yl]-2-(3-hydroxyphenyl)-3,4-dihydro-2H-1-benzopyran-3,5,7-triol = 6-(3-{6-[3,7-dihydroxy-2-(3-hydroxyphenyl)-3,4-dihydro-2H-1-benzopyran-4-yl]-8-[2-(3,4-dihydroxyphenyl)-3,7-dihydroxy-3,4-dihydro-2H-1-benzopyran-4-yl]-3,5,7-trihydroxy-3,4-dihydro-2H-1-benzopyran-2-yl}phenoxy)-3,4,5-trihydroxyoxane-2-carboxylic acid
6-[3,7-dihydroxy-2-(3-hydroxyphenyl)-3,4-dihydro-2H-1-benzopyran-4-yl]-8-[2-(3,4-dihydroxyphenyl)-3,7-dihydroxy-3,4-dihydro-2H-1-benzopyran-4-yl]-2-(3-hydroxyphenyl)-3,4-dihydro-2H-1-benzopyran-3,5,7-triol = 6-[3-(4-{8-[2-(3,4-dihydroxyphenyl)-3,7-dihydroxy-3,4-dihydro-2H-1-benzopyran-4-yl]-3,5,7-trihydroxy-2-(3-hydroxyphenyl)-3,4-dihydro-2H-1-benzopyran-6-yl}-3,7-dihydroxy-3,4-dihydro-2H-1-benzopyran-2-yl)phenoxy]-3,4,5-trihydroxyoxane-2-carboxylic acid
6-[3,7-dihydroxy-2-(3-hydroxyphenyl)-3,4-dihydro-2H-1-benzopyran-4-yl]-8-[2-(3,4-dihydroxyphenyl)-3,7-dihydroxy-3,4-dihydro-2H-1-benzopyran-4-yl]-2-(3-hydroxyphenyl)-3,4-dihydro-2H-1-benzopyran-3,5,7-triol = (3-{6-[3,7-dihydroxy-2-(3-hydroxyphenyl)-3,4-dihydro-2H-1-benzopyran-4-yl]-8-[2-(3,4-dihydroxyphenyl)-3,7-dihydroxy-3,4-dihydro-2H-1-benzopyran-4-yl]-3,5,7-trihydroxy-3,4-dihydro-2H-1-benzopyran-2-yl}phenyl)oxidanesulfonic acid
6-[3,7-dihydroxy-2-(3-hydroxyphenyl)-3,4-dihydro-2H-1-benzopyran-4-yl]-8-[2-(3,4-dihydroxyphenyl)-3,7-dihydroxy-3,4-dihydro-2H-1-benzopyran-4-yl]-2-(3-hydroxyphenyl)-3,4-dihydro-2H-1-benzopyran-3,5,7-triol = [5-(4-{6-[3,7-dihydroxy-2-(3-hydroxyphenyl)-3,4-dihydro-2H-1-benzopyran-4-yl]-3,5,7-trihydroxy-2-(3-hydroxyphenyl)-3,4-dihydro-2H-1-benzopyran-8-yl}-3,7-dihydroxy-3,4-dihydro-2H-1-benzopyran-2-yl)-2-hydroxyphenyl]oxidanesulfonic acid
6-[3,7-dihydroxy-2-(3-hydroxyphenyl)-3,4-dihydro-2H-1-benzopyran-4-yl]-8-[2-(3,4-dihydroxyphenyl)-3,7-dihydroxy-3,4-dihydro-2H-1-benzopyran-4-yl]-2-(3-hydroxyphenyl)-3,4-dihydro-2H-1-benzopyran-3,5,7-triol = [3-(4-{8-[2-(3,4-dihydroxyphenyl)-3,7-dihydroxy-3,4-dihydro-2H-1-benzopyran-4-yl]-3,5,7-trihydroxy-2-(3-hydroxyphenyl)-3,4-dihydro-2H-1-benzopyran-6-yl}-3,7-dihydroxy-3,4-dihydro-2H-1-benzopyran-2-yl)phenyl]oxidanesulfonic acid
6-[3,7-dihydroxy-2-(3-hydroxyphenyl)-3,4-dihydro-2H-1-benzopyran-4-yl]-8-[2-(3,4-dihydroxyphenyl)-3,7-dihydroxy-3,4-dihydro-2H-1-benzopyran-4-yl]-2-(3-hydroxyphenyl)-3,4-dihydro-2H-1-benzopyran-3,5,7-triol = (4-{6-[3,7-dihydroxy-2-(3-hydroxyphenyl)-3,4-dihydro-2H-1-benzopyran-4-yl]-3,5,7-trihydroxy-2-(3-hydroxyphenyl)-3,4-dihydro-2H-1-benzopyran-8-yl}-2-(3,4-dihydroxyphenyl)-7-hydroxy-3,4-dihydro-2H-1-benzopyran-3-yl)oxidanesulfonic acid
6-[3,7-dihydroxy-2-(3-hydroxyphenyl)-3,4-dihydro-2H-1-benzopyran-4-yl]-8-[2-(3,4-dihydroxyphenyl)-3,7-dihydroxy-3,4-dihydro-2H-1-benzopyran-4-yl]-2-(3-hydroxyphenyl)-3,4-dihydro-2H-1-benzopyran-3,5,7-triol = (4-{8-[2-(3,4-dihydroxyphenyl)-3,7-dihydroxy-3,4-dihydro-2H-1-benzopyran-4-yl]-3,5,7-trihydroxy-2-(3-hydroxyphenyl)-3,4-dihydro-2H-1-benzopyran-6-yl}-7-hydroxy-2-(3-hydroxyphenyl)-3,4-dihydro-2H-1-benzopyran-3-yl)oxidanesulfonic acid
6-[3,7-dihydroxy-2-(3-hydroxyphenyl)-3,4-dihydro-2H-1-benzopyran-4-yl]-8-[2-(3,4-dihydroxyphenyl)-3,7-dihydroxy-3,4-dihydro-2H-1-benzopyran-4-yl]-2-(3-hydroxyphenyl)-3,4-dihydro-2H-1-benzopyran-3,5,7-triol = 6-[3,7-dihydroxy-2-(3-hydroxyphenyl)-3,4-dihydro-2H-1-benzopyran-4-yl]-8-[3,7-dihydroxy-2-(4-hydroxy-3-methoxyphenyl)-3,4-dihydro-2H-1-benzopyran-4-yl]-2-(3-hydroxyphenyl)-3,4-dihydro-2H-1-benzopyran-3,5,7-triol
6,8-bis[3,7-dihydroxy-2-(3-hydroxyphenyl)-3,4-dihydro-2H-1-benzopyran-4-yl]-2-(3,4-dihydroxyphenyl)-3,4-dihydro-2H-1-benzopyran-3,5,7-triol = 6-(5-{6,8-bis[3,7-dihydroxy-2-(3-hydroxyphenyl)-3,4-dihydro-2H-1-benzopyran-4-yl]-3,5,7-trihydroxy-3,4-dihydro-2H-1-benzopyran-2-yl}-2-hydroxyphenoxy)-3,4,5-trihydroxyoxane-2-carboxylic acid
6,8-bis[3,7-dihydroxy-2-(3-hydroxyphenyl)-3,4-dihydro-2H-1-benzopyran-4-yl]-2-(3,4-dihydroxyphenyl)-3,4-dihydro-2H-1-benzopyran-3,5,7-triol = 6-[3-(4-{6-[3,7-dihydroxy-2-(3-hydroxyphenyl)-3,4-dihydro-2H-1-benzopyran-4-yl]-2-(3,4-dihydroxyphenyl)-3,5,7-trihydroxy-3,4-dihydro-2H-1-benzopyran-8-yl}-3,7-dihydroxy-3,4-dihydro-2H-1-benzopyran-2-yl)phenoxy]-3,4,5-trihydroxyoxane-2-carboxylic acid
6,8-bis[3,7-dihydroxy-2-(3-hydroxyphenyl)-3,4-dihydro-2H-1-benzopyran-4-yl]-2-(3,4-dihydroxyphenyl)-3,4-dihydro-2H-1-benzopyran-3,5,7-triol = 6-({6,8-bis[3,7-dihydroxy-2-(3-hydroxyphenyl)-3,4-dihydro-2H-1-benzopyran-4-yl]-2-(3,4-dihydroxyphenyl)-3,5-dihydroxy-3,4-dihydro-2H-1-benzopyran-7-yl}oxy)-3,4,5-trihydroxyoxane-2-carboxylic acid
6,8-bis[3,7-dihydroxy-2-(3-hydroxyphenyl)-3,4-dihydro-2H-1-benzopyran-4-yl]-2-(3,4-dihydroxyphenyl)-3,4-dihydro-2H-1-benzopyran-3,5,7-triol = 6-[3-(4-{8-[3,7-dihydroxy-2-(3-hydroxyphenyl)-3,4-dihydro-2H-1-benzopyran-4-yl]-2-(3,4-dihydroxyphenyl)-3,5,7-trihydroxy-3,4-dihydro-2H-1-benzopyran-6-yl}-3,7-dihydroxy-3,4-dihydro-2H-1-benzopyran-2-yl)phenoxy]-3,4,5-trihydroxyoxane-2-carboxylic acid
6,8-bis[3,7-dihydroxy-2-(3-hydroxyphenyl)-3,4-dihydro-2H-1-benzopyran-4-yl]-2-(3,4-dihydroxyphenyl)-3,4-dihydro-2H-1-benzopyran-3,5,7-triol = (5-{6,8-bis[3,7-dihydroxy-2-(3-hydroxyphenyl)-3,4-dihydro-2H-1-benzopyran-4-yl]-3,5,7-trihydroxy-3,4-dihydro-2H-1-benzopyran-2-yl}-2-hydroxyphenyl)oxidanesulfonic acid
6,8-bis[3,7-dihydroxy-2-(3-hydroxyphenyl)-3,4-dihydro-2H-1-benzopyran-4-yl]-2-(3,4-dihydroxyphenyl)-3,4-dihydro-2H-1-benzopyran-3,5,7-triol = [3-(4-{6-[3,7-dihydroxy-2-(3-hydroxyphenyl)-3,4-dihydro-2H-1-benzopyran-4-yl]-2-(3,4-dihydroxyphenyl)-3,5,7-trihydroxy-3,4-dihydro-2H-1-benzopyran-8-yl}-3,7-dihydroxy-3,4-dihydro-2H-1-benzopyran-2-yl)phenyl]oxidanesulfonic acid
6,8-bis[3,7-dihydroxy-2-(3-hydroxyphenyl)-3,4-dihydro-2H-1-benzopyran-4-yl]-2-(3,4-dihydroxyphenyl)-3,4-dihydro-2H-1-benzopyran-3,5,7-triol = [3-(4-{8-[3,7-dihydroxy-2-(3-hydroxyphenyl)-3,4-dihydro-2H-1-benzopyran-4-yl]-2-(3,4-dihydroxyphenyl)-3,5,7-trihydroxy-3,4-dihydro-2H-1-benzopyran-6-yl}-3,7-dihydroxy-3,4-dihydro-2H-1-benzopyran-2-yl)phenyl]oxidanesulfonic acid
6,8-bis[3,7-dihydroxy-2-(3-hydroxyphenyl)-3,4-dihydro-2H-1-benzopyran-4-yl]-2-(3,4-dihydroxyphenyl)-3,4-dihydro-2H-1-benzopyran-3,5,7-triol = (4-{6-[3,7-dihydroxy-2-(3-hydroxyphenyl)-3,4-dihydro-2H-1-benzopyran-4-yl]-2-(3,4-dihydroxyphenyl)-3,5,7-trihydroxy-3,4-dihydro-2H-1-benzopyran-8-yl}-7-hydroxy-2-(3-hydroxyphenyl)-3,4-dihydro-2H-1-benzopyran-3-yl)oxidanesulfonic acid
6,8-bis[3,7-dihydroxy-2-(3-hydroxyphenyl)-3,4-dihydro-2H-1-benzopyran-4-yl]-2-(3,4-dihydroxyphenyl)-3,4-dihydro-2H-1-benzopyran-3,5,7-triol = (4-{8-[3,7-dihydroxy-2-(3-hydroxyphenyl)-3,4-dihydro-2H-1-benzopyran-4-yl]-2-(3,4-dihydroxyphenyl)-3,5,7-trihydroxy-3,4-dihydro-2H-1-benzopyran-6-yl}-7-hydroxy-2-(3-hydroxyphenyl)-3,4-dihydro-2H-1-benzopyran-3-yl)oxidanesulfonic acid
6,8-bis[3,7-dihydroxy-2-(3-hydroxyphenyl)-3,4-dihydro-2H-1-benzopyran-4-yl]-2-(3,4-dihydroxyphenyl)-3,4-dihydro-2H-1-benzopyran-3,5,7-triol = 6,8-bis[3,7-dihydroxy-2-(3-hydroxyphenyl)-3,4-dihydro-2H-1-benzopyran-4-yl]-2-(4-hydroxy-3-methoxyphenyl)-3,4-dihydro-2H-1-benzopyran-3,5,7-triol
6,8-bis[3,7-dihydroxy-2-(3-hydroxyphenyl)-3,4-dihydro-2H-1-benzopyran-4-yl]-2-(3-hydroxyphenyl)-3,4-dihydro-2H-1-benzopyran-3,5,7-triol = 6-(3-{6,8-bis[3,7-dihydroxy-2-(3-hydroxyphenyl)-3,4-dihydro-2H-1-benzopyran-4-yl]-3,5,7-trihydroxy-3,4-dihydro-2H-1-benzopyran-2-yl}phenoxy)-3,4,5-trihydroxyoxane-2-carboxylic acid
6,8-bis[3,7-dihydroxy-2-(3-hydroxyphenyl)-3,4-dihydro-2H-1-benzopyran-4-yl]-2-(3-hydroxyphenyl)-3,4-dihydro-2H-1-benzopyran-3,5,7-triol = 6-[3-(4-{6-[3,7-dihydroxy-2-(3-hydroxyphenyl)-3,4-dihydro-2H-1-benzopyran-4-yl]-3,5,7-trihydroxy-2-(3-hydroxyphenyl)-3,4-dihydro-2H-1-benzopyran-8-yl}-3,7-dihydroxy-3,4-dihydro-2H-1-benzopyran-2-yl)phenoxy]-3,4,5-trihydroxyoxane-2-carboxylic acid
6,8-bis[3,7-dihydroxy-2-(3-hydroxyphenyl)-3,4-dihydro-2H-1-benzopyran-4-yl]-2-(3-hydroxyphenyl)-3,4-dihydro-2H-1-benzopyran-3,5,7-triol = 6-({6,8-bis[3,7-dihydroxy-2-(3-hydroxyphenyl)-3,4-dihydro-2H-1-benzopyran-4-yl]-3,5-dihydroxy-2-(3-hydroxyphenyl)-3,4-dihydro-2H-1-benzopyran-7-yl}oxy)-3,4,5-trihydroxyoxane-2-carboxylic acid
6,8-bis[3,7-dihydroxy-2-(3-hydroxyphenyl)-3,4-dihydro-2H-1-benzopyran-4-yl]-2-(3-hydroxyphenyl)-3,4-dihydro-2H-1-benzopyran-3,5,7-triol = 6-[3-(4-{8-[3,7-dihydroxy-2-(3-hydroxyphenyl)-3,4-dihydro-2H-1-benzopyran-4-yl]-3,5,7-trihydroxy-2-(3-hydroxyphenyl)-3,4-dihydro-2H-1-benzopyran-6-yl}-3,7-dihydroxy-3,4-dihydro-2H-1-benzopyran-2-yl)phenoxy]-3,4,5-trihydroxyoxane-2-carboxylic acid
6,8-bis[3,7-dihydroxy-2-(3-hydroxyphenyl)-3,4-dihydro-2H-1-benzopyran-4-yl]-2-(3-hydroxyphenyl)-3,4-dihydro-2H-1-benzopyran-3,5,7-triol = (3-{6,8-bis[3,7-dihydroxy-2-(3-hydroxyphenyl)-3,4-dihydro-2H-1-benzopyran-4-yl]-3,5,7-trihydroxy-3,4-dihydro-2H-1-benzopyran-2-yl}phenyl)oxidanesulfonic acid
6,8-bis[3,7-dihydroxy-2-(3-hydroxyphenyl)-3,4-dihydro-2H-1-benzopyran-4-yl]-2-(3-hydroxyphenyl)-3,4-dihydro-2H-1-benzopyran-3,5,7-triol = [3-(4-{6-[3,7-dihydroxy-2-(3-hydroxyphenyl)-3,4-dihydro-2H-1-benzopyran-4-yl]-3,5,7-trihydroxy-2-(3-hydroxyphenyl)-3,4-dihydro-2H-1-benzopyran-8-yl}-3,7-dihydroxy-3,4-dihydro-2H-1-benzopyran-2-yl)phenyl]oxidanesulfonic acid
6,8-bis[3,7-dihydroxy-2-(3-hydroxyphenyl)-3,4-dihydro-2H-1-benzopyran-4-yl]-2-(3-hydroxyphenyl)-3,4-dihydro-2H-1-benzopyran-3,5,7-triol = [3-(4-{8-[3,7-dihydroxy-2-(3-hydroxyphenyl)-3,4-dihydro-2H-1-benzopyran-4-yl]-3,5,7-trihydroxy-2-(3-hydroxyphenyl)-3,4-dihydro-2H-1-benzopyran-6-yl}-3,7-dihydroxy-3,4-dihydro-2H-1-benzopyran-2-yl)phenyl]oxidanesulfonic acid
6,8-bis[3,7-dihydroxy-2-(3-hydroxyphenyl)-3,4-dihydro-2H-1-benzopyran-4-yl]-2-(3-hydroxyphenyl)-3,4-dihydro-2H-1-benzopyran-3,5,7-triol = (4-{6-[3,7-dihydroxy-2-(3-hydroxyphenyl)-3,4-dihydro-2H-1-benzopyran-4-yl]-3,5,7-trihydroxy-2-(3-hydroxyphenyl)-3,4-dihydro-2H-1-benzopyran-8-yl}-7-hydroxy-2-(3-hydroxyphenyl)-3,4-dihydro-2H-1-benzopyran-3-yl)oxidanesulfonic acid
6,8-bis[3,7-dihydroxy-2-(3-hydroxyphenyl)-3,4-dihydro-2H-1-benzopyran-4-yl]-2-(3-hydroxyphenyl)-3,4-dihydro-2H-1-benzopyran-3,5,7-triol = (4-{8-[3,7-dihydroxy-2-(3-hydroxyphenyl)-3,4-dihydro-2H-1-benzopyran-4-yl]-3,5,7-trihydroxy-2-(3-hydroxyphenyl)-3,4-dihydro-2H-1-benzopyran-6-yl}-7-hydroxy-2-(3-hydroxyphenyl)-3,4-dihydro-2H-1-benzopyran-3-yl)oxidanesulfonic acid
Epifisetinidol-(4beta->8)-catechin = 6-{[2-(3,4-dihydroxyphenyl)-8-[2-(3,4-dihydroxyphenyl)-3,7-dihydroxy-3,4-dihydro-2H-1-benzopyran-4-yl]-3,5-dihydroxy-3,4-dihydro-2H-1-benzopyran-7-yl]oxy}-3,4,5-trihydroxyoxane-2-carboxylic acid
Epifisetinidol-(4beta->8)-catechin = 6-{[2-(3,4-dihydroxyphenyl)-4-[2-(3,4-dihydroxyphenyl)-3,5,7-trihydroxy-3,4-dihydro-2H-1-benzopyran-8-yl]-3-hydroxy-3,4-dihydro-2H-1-benzopyran-7-yl]oxy}-3,4,5-trihydroxyoxane-2-carboxylic acid
2-(3,4-dihydroxyphenyl)-8-[1-(2,4-dihydroxyphenyl)-3-(3,4-dihydroxyphenyl)-2-hydroxypropyl]-3,4-dihydro-2H-1-benzopyran-3,5,7-triol = 6-{[2-(3,4-dihydroxyphenyl)-8-[1-(2,4-dihydroxyphenyl)-3-(3,4-dihydroxyphenyl)-2-hydroxypropyl]-3,5-dihydroxy-3,4-dihydro-2H-1-benzopyran-7-yl]oxy}-3,4,5-trihydroxyoxane-2-carboxylic acid
2-(3,4-dihydroxyphenyl)-8-[1-(2,4-dihydroxyphenyl)-3-(3,4-dihydroxyphenyl)-2-hydroxypropyl]-3,4-dihydro-2H-1-benzopyran-3,5,7-triol = 6-{4-[3-(2,4-dihydroxyphenyl)-3-[2-(3,4-dihydroxyphenyl)-3,5,7-trihydroxy-3,4-dihydro-2H-1-benzopyran-8-yl]-2-hydroxypropyl]-2-hydroxyphenoxy}-3,4,5-trihydroxyoxane-2-carboxylic acid
2-(3,4-dihydroxyphenyl)-8-[1-(2,4-dihydroxyphenyl)-3-(3,4-dihydroxyphenyl)-2-hydroxypropyl]-3,4-dihydro-2H-1-benzopyran-3,5,7-triol = 6-{5-[3-(2,4-dihydroxyphenyl)-3-[2-(3,4-dihydroxyphenyl)-3,5,7-trihydroxy-3,4-dihydro-2H-1-benzopyran-8-yl]-2-hydroxypropyl]-2-hydroxyphenoxy}-3,4,5-trihydroxyoxane-2-carboxylic acid
2-(3,4-dihydroxyphenyl)-8-[1-(2,4-dihydroxyphenyl)-3-(3,4-dihydroxyphenyl)-2-hydroxypropyl]-3,4-dihydro-2H-1-benzopyran-3,5,7-triol = 6-{4-[3-(3,4-dihydroxyphenyl)-1-[2-(3,4-dihydroxyphenyl)-3,5,7-trihydroxy-3,4-dihydro-2H-1-benzopyran-8-yl]-2-hydroxypropyl]-3-hydroxyphenoxy}-3,4,5-trihydroxyoxane-2-carboxylic acid
2-(3,4-dihydroxyphenyl)-8-[1-(2,4-dihydroxyphenyl)-3-(3,4-dihydroxyphenyl)-2-hydroxypropyl]-3,4-dihydro-2H-1-benzopyran-3,5,7-triol = 6-{2-[3-(3,4-dihydroxyphenyl)-1-[2-(3,4-dihydroxyphenyl)-3,5,7-trihydroxy-3,4-dihydro-2H-1-benzopyran-8-yl]-2-hydroxypropyl]-5-hydroxyphenoxy}-3,4,5-trihydroxyoxane-2-carboxylic acid